Decrease, androgen receptor activation
Key event 1614, AOP-Wiki

Level of organisation: Tissue
Component: process androgen receptor activity (GO:0004882), object androgen receptor (PR:000004191), action decreased
Upstream events: Decrease, dihydrotestosterone (DHT) levels; Decrease, circulating testosterone levels; Antagonism, Androgen receptor
Downstream events: Decreased, Testosterone binding to androgen receptor (hypothalamus); Impaired inguinoscrotal testicular descent phase; anogenital distance (AGD), decreased; Altered, Transcription of genes by the androgen receptor; Nipple retention (NR), increased; Hypospadias, increased
Taxa (evidence): mammals (high)
Life stages: During development and at adulthood (high)
Sex: Mixed (high)

Part of:
- Decrease in androgen receptor activity leading to Leydig cell tumors (in rat) (AOP 111, as molecular initiating event)
- Inhibition of 17α-hydrolase/C 10,20-lyase (Cyp17A1) activity leads to birth reproductive defects (cryptorchidism) in male (mammals) (AOP 288, as key event)
- 5α-reductase inhibition leading to short anogenital distance (AGD) in male (mammalian) offspring (AOP 305, as key event)
- Androgen receptor (AR) antagonism leading to short anogenital distance (AGD) in male (mammalian) offspring (AOP 306, as key event)
- Decreased testosterone synthesis leading to short anogenital distance (AGD) in male (mammalian) offspring (AOP 307, as key event)
- Androgen receptor (AR) antagonism leading to nipple retention (NR) in male (mammalian) offspring (AOP 344, as key event)
- Androgen receptor (AR) antagonism leading to decreased fertility in females (AOP 345, as key event)
- Androgen receptor antagonism leading to testicular cancer (AOP 372, as key event)
- Androgen receptor (AR) antagonism leading to hypospadias in male (mammalian) offspring (AOP 477, as key event)
- Decreased testosterone synthesis leading to hypospadias in male (mammalian) offspring (AOP 570, as key event)
- 5α-reductase inhibition leading to hypospadias in male (mammalian) offspring (AOP 571, as key event)
- Decreased testosterone synthesis leading to increased nipple retention (NR) in male (rodent) offspring (AOP 575, as key event)
- 5α-reductase inhibition leading to increased nipple retention (NR) in male (rodent) offspring (AOP 576, as key event)

How it works:
This KE refers to decreased activation of the androgen receptor (AR) as occurring in complex biological systems such as tissues and organs in vivo. It is thus considered distinct from KEs describing either blocking of AR or decreased androgen synthesis.
The AR is a nuclear transcription factor with canonical AR activation regulated by the binding of the androgens such as testosterone or dihydrotestosterone (DHT). Thus, AR activation can be decreased by reduced levels of steroidal ligands (testosterone, DHT) or the presence of compounds interfering with ligand binding to the receptor (Davey & Grossmann, 2016; Gao et al., 2005).
In the inactive state, AR is sequestered in the cytoplasm of cells by molecular chaperones. In the classical (genomic) AR signaling pathway, AR activation causes dissociation of the chaperones, AR dimerization and translocation to the nucleus to modulate gene expression. AR binds to the androgen response element (ARE) (Davey & Grossmann, 2016; Gao et al., 2005). Notably, for transcriptional regulation, the AR is closely associated with other co-factors that may differ between cells, tissues, and life stages. In this way, the functional consequence of AR activation is cell- and tissue-specific. This dependency on co-factors such as the SRC proteins also means that stressors affecting recruitment of co-activators to AR can result in decreased AR activity (Heinlein & Chang, 2002), as shown for the pyrethroid cypermethrin (Wang et al., 2016).
Ligand-bound AR may also associate with cytoplasmic and membrane-bound proteins to initiate cytoplasmic signaling pathways with other functions than the nuclear pathway. Non-genomic AR signaling includes association with Src kinase to activate MAPK/ERK signaling and activation of the PI3K/Akt pathway. Decreased AR activation may therefore be a decrease in the genomic and/or non-genomic AR signaling pathways (Leung & Sadar, 2017).

How it is measured or detected:
This KE specifically focuses on decreased in vivo activation, with most methods that can be used to measure AR activity carried out in vitro. They provide indirect information about the KE and are described in lower tier MIE/KEs (see for example MIE/KE-26 for AR antagonism, KE-1690 for decreased T levels, and KE-1613 for decreased dihydrotestosterone levels). Assays may in the future be developed to measure AR activation in mammalian organisms.

Taxonomic applicability:
This KE is considered broadly applicable across mammalian taxa as all mammals express the AR in numerous cells and tissues where it regulates gene transcription required for developmental processes and functions. It is, however, acknowledged that this KE most likely has a much broader domain of applicability extending to non-mammalian vertebrates. AOP developers are encouraged to add additional relevant knowledge to expand on the applicability to also include other vertebrates.

References:
Davey, R. A., & Grossmann, M. (2016). Androgen Receptor Structure, Function and Biology: From Bench to Bedside. The Clinical Biochemist. Reviews, 37(1), 3–15.
Gao, W., Bohl, C. E., & Dalton, J. T. (2005). Chemistry and structural biology of androgen receptor. Chemical Reviews, 105(9), 3352–3370. https://doi.org/10.1021/cr020456u
Heinlein, C. A., & Chang, C. (2002). Androgen Receptor (AR) Coregulators: An Overview. https://academic.oup.com/edrv/article/23/2/175/2424160
Leung, J. K., & Sadar, M. D. (2017). Non-Genomic Actions of the Androgen Receptor in Prostate Cancer. Frontiers in Endocrinology, 8. https://doi.org/10.3389/fendo.2017.00002
OECD (2022). Test No. 251: Rapid Androgen Disruption Activity Reporter (RADAR) assay. Paris: OECD Publishing doi:10.1787/da264d82-en.
Wang Q, Zhou JL, Wang H, Ju Q, Ding Z, Zhou XL, Ge X, Shi QM, Pan C, Zhang JP, Zhang MR, Yu HM, Xu LC. (2016). Inhibition effect of cypermethrin mediated by co-regulators SRC-1 and SMRT in interleukin-6-induced androgen receptor activation. Chemosphere. 158:24-9. doi: 10.1016/j.chemosphere.2016.05.053
|